One subsystem of OptFlux repository model iCyj826, a genome-scale metabolic model of an organism that the file does not name: 1 reaction and 1 gene.
The model file names no subsystems; reactions are grouped by the subsystem or pathway that their identifiers have in BiGG, VMH, KEGG or MetaCyc, so a group may be only a fragment of its pathway.

1. L-aspartate oxidase, EC 1.4.3.16
   L-Aspartate + Fumarate → H+ + Succinate + Iminoaspartate  (cytosol)
   Genes: Cyan7822_4403

Subsystem: NAD de novo biosynthesis IV (anaerobic)